N(delta)-acetylornithine
Sus scrofa, Comparative Toxicogenomics Database, MeSH C021951

Effects on cell and tissue processes:
- [Bungarotoxins affects metabolic process] which results in decreased abundance of N(delta)-acetylornithine, in Serum (PMID 34343594)
